Metamitron degradation pathway (EAWAG Biocatalysis/Biodegradation Database)

Metamitron, a herbicide first described in 1975, has the tradenames Herbak and Glotix. Metamitron is the main residual in-crop herbicide used for the farming of sugar beets. It has a low soil retention rate and is commonly found in run off. Photo-decomposition occurs naturally in water and soil to deaminometamitron, which persists in the environment. Metamitron has a predicted half-life of 4 to 8 days depending on temperature and soil moisture.
The first published biodegradation pathway for metamitron is carried out by the Chloridazon-degradating bacteria, Rhodococcus sp. 0246b, and involves degradation of the phenyl ring. After dioxygenation, the catechol ring is cleaved via an extradiol mechanism and subsequent hydrolysis is suggested for the occurance of 2-hydroxymuconate (Blecher, et al. (1978) J Plant Disease and Plant Protection (86):93-102) (Parekh et al., 1994). Arthrobacter sp. DSM 20389 degrades metamitron via several hydrolysis steps to produce benzoylformate (Engelhardt, et al. (1982) J Agri Food Chem (30):278-282).
Organisms known to start this pathway: Arthrobacter sp. DSM 20389; Rhodococcus sp. 0246b.

Reactions in order from the starting compound:
1. metamitron amidohydrolase (EC 3.5.1.-): Metamitron + H2O + H2O => 2-(Acetylhydrazinylidene)-2-phenylacetate + H+ + N2H4; via [Methyl benzoylformate acetylhydazone]; rule bt0404: 1,2,4-Triazinone derivative to Hydrazonoethanoate derivative; reference: Engelhardt,G.; Ziegler,W.; Wallnofer, P.R.; Jarczyk, H.J.;Oehlmann, L. Degradation of the Triazone Herbicide Metamitron by Arthrobacter sp. DSM 20389. Journal of Agriculture and Food Chemistry, 30: 278-282 (1982).
2. metamitron 2,3-dioxygenase (EC 1.14.-.-): Metamitron + O2 + 2H+ + 2e- => 1,2-Dihydrodihydroxymetamitron; rule bt0369: mono-carbon-substituted Benzenoid to 1-substituted-2,3-dihydrodihydroxy Benzenoid; reference: Blecher,R.; Koch,U.; Lingens, F. Microbial and Abiotic Degradation of Triazinone Herbicide Metamitron. Zeitschrift fur Pflanzenkrankheiten und Pflanzenschutz, 86: 93-102 (1979).
3. benzoylformate deaminohydrolase (EC 3.5.3.-): 2-(Acetylhydrazinylidene)-2-phenylacetate + H2O => Benzoylformate + C2H6N2O; rule bt0405: Hydrazonoethanoate derivative to Formylhydrazine derivative + Glyoxylate derivative; reference: Blecher,R.; Koch,U.; Lingens, F. Microbial and Abiotic Degradation of Triazinone Herbicide Metamitron. Zeitschrift fur Pflanzenkrankheiten und Pflanzenschutz, 86: 93-102 (1979).
4. 2,3-dihydro-2,3-dihydroxymetamitron dehydrogenase (EC 1.3.-.-): 1,2-Dihydrodihydroxymetamitron => 1,2-Dihydroxymetamitron + 2H+ + 2e-; rule bt0255: vic-Dihydrodihydroxyaromatic to vic-Dihydroxyaromatic; reference: Blecher,R.; Koch,U.; Lingens, F. Microbial and Abiotic Degradation of Triazinone Herbicide Metamitron. Zeitschrift fur Pflanzenkrankheiten und Pflanzenschutz, 86: 93-102 (1979).
5. 2,3-dihydroxymetamitron 1,2-dioxygenase (EC 1.13.-.-): 1,2-Dihydroxymetamitron + O2 => 3-Methyl-4-amino-6-(2-hydroxymuconate)-1,2,4-triazin-5(4H)one + H+; reference: Blecher,R.; Koch,U.; Lingens, F. Microbial and Abiotic Degradation of Triazinone Herbicide Metamitron. Zeitschrift fur Pflanzenkrankheiten und Pflanzenschutz, 86: 93-102 (1979).
6. 3-methyl-4-amino-6-(2-hydroxymuconate)-1,2,4-triazin-5(4H)one hydrolase (EC 3.7.1.-): 3-Methyl-4-amino-6-(2-hydroxymuconate)-1,2,4-triazin-5(4H)one + H2O => 2-Hydroxymuconate + 3-Methyl-4-amino-1,2,4-triazin-5(4H)one + H+; reference: Blecher,R.; Koch,U.; Lingens, F. Microbial and Abiotic Degradation of Triazinone Herbicide Metamitron. Zeitschrift fur Pflanzenkrankheiten und Pflanzenschutz, 86: 93-102 (1979).

Text map:
                        Metamitron	                                     Metamitron
                   Rhodococcus sp. 0246b                             Arthrobacter sp. DSM 20389
                             |                                                    |
                             |                                                    |
                  metamitron |                                                    | metamitron
             2,3-dioxygenase |                                                    v amidohydrolase
                             |                                                    |
                             |                                                    |
                             v                                                    v
                2,3-Dihydro-2,3-dihydroxy-                           2-(Acetylhydrazinylidene)-
                        metamitron                                         2-phenylacetate
                             |                                                    |
                             |                                                    |
  2,3-dihydro-2,3-dihydroxy- |                                                    | benzoylformate
    metamitron dehydrogenase |                                                    | deaminohydrolase
                             |                                                    |
                             |                                                    |
                             v                                                    v
                      2,3-Dihydroxy-                                       Benzoylformate
                        metamitron                                                |
                             |                                                    |
                             |                                                    |
     2,3-dihydroxymetamitron |                                                    v
             1,2-dioxygenase |                                                  to the
                             |                                                Mandelate
                             |                                                 Pathway
                             v
                     3-Methyl-4-amino-
                  6-(2-hydroxymuconate)-
                  1,2,4-triazin-5(4H)one
                             |
           3-Methyl-4-amino- |
      6-(2-hydroxymuconate)- |
      1,2,4-triazin-5(4H)one |
                   hydrolase |
                             |
                             v
       3-Methyl-4-amino-     +     2-Hydroxymuconate
    1,2,4-triazin-5(4H)one                 |
                                           |
                                           |
                                           v
                                      Intermediary
                                       Metabolism
                                         (KEGG)